Organism: Homo sapiens

Complexes listed under this subunit:
1. SNCA, [this subunit], NAA25 [PDB; PDB:7stx, PDB:8g0l]
2. NatB: [this subunit], NAA25 [Compleat, ComplexPortal, PDB, SIGNOR, hu.MAP3; PMID 22814378, 12783868, 18570629, 14755292, 30054468; PDB:6vp9]

Subunit: NAA20